RPL36 (ribosomal protein L36)
Signalling relations curated in SPIKE. Organism: Homo sapiens.

Member of: Ribosomal proteins (family); 60S ribosomal complex (complex)
Interacts with: ATP1A3 (IP) [PMID 16713569]; RPL18A (IP) [PMID 16169070]; PSTPIP1 (IP) [PMID 17353931]; CNBP (IP) [PMID 17353931]; GRB2 (Y2H) [PMID 17145710]; MAGEB2 (IP) [PMID 17353931]; PRKRA (IP) [PMID 17353931]